C1b-C2b:*-*:C2b+C2b-C1y+C2b; C2b-C1c:*-O1a:C1b+C2b-C1b+C2b; C2b-C1y:*-C1y:C1b+C2b-C1b+C1y; C2b-C1y:*-C1y:C1b+C2b-C2b+C1y; C2b-C1y:*-O2x:C1b+C2b-C1x+C1y; C2b-C1y:*-O2x:C1b+C2b-C1x+C1y
KEGG reaction class RC00562 (atom-type changes at the reaction centre, the different atoms and the matched atoms)

Substrate-product pairs
Arachidonate / Prostaglandin H2

Reactions
Arachidonate + Reduced acceptor + 2 Oxygen <=> Prostaglandin H2 + Acceptor + H2O (R01599)
